fucoidan degradation locus of Neorhodopirellula lusitana (PUL0783)
============================================================

Experimentally studied polysaccharide utilization locus (dbCAN-PUL).
Substrate: fucoidan
Direction: degradation
Organism: Neorhodopirellula lusitana
Genome: NZ_CAWLDM010000001.1, 6350456-6389301
Loci: 
Evidence: RNA-seq, differential gene expression, HPAEC-PAD, SDS-PAGE, para-hydroxybenzoic acid (PAHBAH) assay, reducing-sugar assay, Carbohydrate Polyacrylamide Gel Electrophoresis (C-PAGE), enzyme activity assay 
PMID: 39738071
CAZyme families: CBM51,GH115,GH172,GH28,GH29,GH95

Genes in order:

ACI5KW_RS23325, 1-705 (-): transcription factor, GerE,DBD-SUPERFAMILY + 0040266
ACI5KW_RS23330, 681-2675 (-): sensor histidine kinase
ACI5KW_RS23335, 3042-4316 (-): hypothetical protein
ACI5KW_RS23340, 4313-5614 (-): HlyD family efflux transporter periplasmic adaptor subunit
ACI5KW_RS23345, 6088-8205 (+): CAZyme, GH172
ACI5KW_RS23350, 8634-10256 (+): DUF4339 domain-containing protein
ACI5KW_RS23355, 10450-12843 (-): hypothetical protein
ACI5KW_RS23360, 13078-14553 (-): CAZyme, GH28
ACI5KW_RS23365, 15644-15874 (+): hypothetical protein
ACI5KW_RS23370, 16211-18190 (-): trypsin-like peptidase domain-containing protein
ACI5KW_RS23375, 18385-19617 (-): alginate lyase family protein
ACI5KW_RS23380, 20226-21749 (-): sulfatase-like hydrolase/transferase
ACI5KW_RS23385, 22525-24741 (-): sulfatase
ACI5KW_RS23390, 25001-26563 (-): sulfatase
ACI5KW_RS23395, 26566-28464 (-): sulfatase
ACI5KW_RS23400, 28885-29580 (+): 3-keto-disaccharide hydrolase
ACI5KW_RS23405, 29643-32009 (-): CAZyme, GH95
ACI5KW_RS23410, 32073-33434 (-): CAZyme, GH29
ACI5KW_RS23415, 33750-36005 (-): CAZyme, CBM51
ACI5KW_RS23420, 36201-38846 (-): CAZyme, GH115